Protein GnsB (gnsB, b1550, UniProt P77695)

Organism: Escherichia coli K-12 MG1655
General function: unsaturated fatty acid biosynthetic process
Specific function: Overexpression increases levels of unsaturated fatty acids and suppresses both the temperature-sensitive fabA6 mutation and cold-sensitive secG null mutation.

Gene Ontology:
Function: unsaturated fatty acid biosynthetic process